The Chromate Ion Transporter (CHR) Family (TC 2.A.51)

Transporter Classification Database family. Class 2: Electrochemical Potential-driven Transporters; subclass 2.A: Porters (uniporters, symporters, antiporters).

Homologues of the CHR family have been identified in bacteria, eukaryotes and archaea. Two Bacillus homologues are half length with six putative TMSs each (Nies et al., 1998). These two proteins together (2.A.51.1.5), but not singly, cause chromate resistance due to formation of a heterodimer and consequent chromate efflux (Díaz-Magaña et al., 2009). Half-sized homologues are found in several bacteria. The functionally characterized chromate efflux pumps of P. aeruginosa and A. eutrophus are plasmid-encoded. They are about 400 amino acyl residues long with 10 putative transmembrane α-helical spanners (TMSs). They arose by a tandem internal gene duplication event from a putative 6 TMS primordial precursor, but the first two TMSs in the A. entrophus ChrA protein have lost their hydrophobic character (Nies et al., 1998).

In a more recent study, (Diaz-Perez et al., 2007), 77 duplicated 'bidomains' (BDs) and 58 unduplicated 'monodomains' (MDs) were identified and analyzed. The MDs clustered separately from the N-terminal BDs, and both clustered separately from the C-terminal BDs. This suggests that the MDs, possibly present in inverted orientation in the membrane, may have a unique structure and mode of action (Diaz-Perez et al., 2007).

The membrane topology of the ChrA protein of P. aeruginosa was conducted using lacZ and phoA translational fusions (Jiminez-Mejia et al., 2006). A 13 TMS topology was predicted with the N-terminus in the cytoplasm and the C-terminus in the periplasm. Predicted TMSs 1-6 proved to be homologous to predicted TMSs 8-13, but with opposite orientation in the membrane.

Synechococcus sp. PCC7942 bears an endogenous 50 Kb plasmid-encoded, sulfur-regulated CHR homologue that apparently confers chromate sensitivity (rather than chromate resistance) when grown in media containing a low sulfate concentration. This protein, designated SrpC, may be a sulfate uptake permease that can also transport chromate, but this possibility has not been established. ChrA of P. aeruginosa is a secondary carrier which might function by chromate uniport, chromate:H+ antiport, or chromate:anion antiport. It catalyzes CrO4 efflux with a Km of 80 μM. SO4= and MoO4= inhibit efflux but arsenate and vanadate do not inhibit (Pimentel et al., 2002). A pmf dependency is likely since valinomycin, nigericin and protonophores such as CCCP inhibit. Ramírez-Díaz et al. (2008) have published a review concerning the mechanisms of bacterial resistance to chromium compounds. In Neurosporal crassa, a chromate uptake transporter, Chr-1, a member of the Chr family, has been described (Flores-Alvarez et al. 2012).

The generalized transport reaction catalyzed by prokaryotic CHRs may be:

CrO42- (in) [+ nH+ (out)] → CrO42- (out) [+ nH+ (in)]

The generalized transport reaction catalyzed by SrpC or Chr-1 may be:

SO42- or CrO42- (out) + nH+ (out) → SO42- or CrO42- (in) + nH+ (in)